References for The Outer Membrane Porin/Phospholipase A (OMPLA) Family (TC 1.B.84)

Vollan, H.S., T. Tannæs, D.A. Caugant, G. Vriend, and G. Bukholm. (2017). Outer membrane phospholipase A's roles in Helicobacter pylori acid adaptation. Gut Pathog 9: 36.